ModelSEED biochemistry: EC 6.3.5

45 reactions.

ATP + NH3 + Undecaprenyl-diphospho-N-acetylmuramoyl-(N-acetylglucosamine)-L-alanyl-gamma-D-glutamyl-L-lysyl-D-alanyl-D-alanine <=> ADP + Phosphate + H+ + Undecaprenyl-diphospho-N-acetylmuramoyl-(N-acetylglucosamine)-L-alanyl-D-isoglutaminyl-L-lysyl-D-alanyl-D-alanine
  Undecaprenyl-diphospho-N-acetylmuramoyl-(N-acetylglucosamine)-L-alanyl-gamma-D-glutamyl-L-lysyl-D-alanyl-D-alanine:ammonia ligase (ADP-forming), rxn03407; EC 6.3.5.-; dG'0 -0.9 +/- 0.6 kcal/mol (eQuilibrator); KEGG R05030; BiGG GLNSP2; also called L-alanyl-gamma-D-glutamyl-L-lysyl-D-alanyl-D-alanine; Undecaprenyl-diphospho-N-acetylmuramoyl-(N-acetylglucosamine)-; glutamine synthetase (uaaGgla)
H2O + ATP + L-Glutamine + Undecaprenyl-diphospho-N-acetylmuramoyl-(N-acetylglucosamine)-L-alanyl-gamma-D-glutamyl-L-lysyl-D-alanyl-D-alanine <=> ADP + Phosphate + L-Glutamate + H+ + Undecaprenyl-diphospho-N-acetylmuramoyl-(N-acetylglucosamine)-L-alanyl-D-isoglutaminyl-L-lysyl-D-alanyl-D-alanine
  Undecaprenyl-diphospho-N-acetylmuramoyl-(N-acetylglucosamine)-L-alanyl-gamma-D-glutamyl-L-lysyl-D-alanyl-D-alanine:L-glutamine amido-ligase (ADP-forming), rxn14368; EC 6.3.5.-; dG'0 -5.5 +/- 0.6 kcal/mol (eQuilibrator); KEGG R08855; Rhea 57928, 57929, 57930, 57931; also called Undecaprenyl-diphospho-N-acetylmuramoyl-(N-acetylglucosamine)-L-alanyl-gamma-D-glutamyl-L-lysyl-D-alanyl-D-alanine:L-glutamineamido-ligase (ADP-forming)
H2O + ATP + L-Glutamine + Malonyl-CoA <=> PPi + AMP + L-Glutamate + H+ + Malonamoyl-CoA
  malonyl-CoA:L-glutamine amido-ligase (AMP-forming), rxn16057; EC 6.3.5.-, 6.3.5.M2; dG'0 -7.7 +/- 0.7 kcal/mol (eQuilibrator); KEGG R09195; MetaCyc RXN-17973
H2O + ATP + L-Glutamine + L-aspartyl-tRNAAsn <=> ADP + Phosphate + L-Glutamate + 2 H+ + Charged-ASN-tRNAs
  Asn-tRNAAsn:L-glutamine amido-ligase (ADP-forming), rxn19013; EC 6.3.5.-, 6.3.5.6; MetaCyc 6.3.5.6-RXN; also called Asp-AdT; Asp-tRNAAsn amidotransferase; Glu-AdT; Glu-tRNA(Gln) amidotransferase
H2O + ATP + L-Glutamine + Sirohydrochlorin <=> ADP + Phosphate + L-Glutamate + H+ + siroamide
  RXN-8212.c, rxn24695; EC 6.3.5.M1; MetaCyc RXN-8212
H2O + ATP + L-Glutamine + L-aspartyl-tRNAAsn <=> ADP + Phosphate + L-Glutamate + 2 H+ + Charged-ASN-tRNAs
  glutaminyl-tRNA synthetase (glutamine-hydrolyzing), rxn28842; EC 6.3.5.-, 6.3.5.6; MetaCyc 6.3.5.6-RXN; also called Asn-tRNAAsn:L-glutamine amido-ligase (ADP-forming); Asp-AdT; Asp-tRNAAsn amidotransferase; Glu-AdT; obsolete duplicate of rxn19013
ATP + NH3 + Undecaprenyl-diphospho-N-acetylmuramoyl-(N-acetylglucosamine)-L-alanyl-gamma-D-glutamyl-L-lysyl-D-alanyl-D-alanine <=> ADP + Phosphate + H+ + Undecaprenyl-diphospho-N-acetylmuramoyl-(N-acetylglucosamine)-L-alanyl-D-isoglutaminyl-L-lysyl-D-alanyl-D-alanine
  Undecaprenyl-diphospho-N-acetylmuramoyl-(N-acetylglucosamine)-, rxn30313; EC 6.3.5.-; dG'0 -0.9 +/- 0.6 kcal/mol (eQuilibrator); KEGG R05030; BiGG GLNSP2; also called L-alanyl-gamma-D-glutamyl-L-lysyl-D-alanyl-D-alanine; Undecaprenyl-diphospho-N-acetylmuramoyl-(N-acetylglucosamine)-L-alanyl-gamma-D-glutamyl-L-lysyl-D-alanyl-D-alanine:ammonia ligase (ADP-forming); glutamine synthetase (uaaGgla); obsolete duplicate of rxn03407
H2O + ATP + L-Glutamine + Deamido-NAD <=> NAD + PPi + AMP + L-Glutamate + H+
  Deamido-NAD+:L-glutamine amido-ligase (AMP-forming), rxn00190; EC 6.3.5.1; dG'0 -9.3 +/- 0.8 kcal/mol (eQuilibrator); KEGG R00257; MetaCyc NAD-SYNTH-GLN-RXN; BiGG NADS2, NADS2i; Rhea 24384, 24385, 24386, 24387; also called DPN synthetase; NAD synthase (glutamine-hydrolysing); NAD synthetase (glutamine-hydrolysing); NAD(+) synthase (glutamine-hydrolysing)
H2O + ATP + L-Glutamine + Deamido-NAD <=> NAD + PPi + AMP + L-Glutamate + H+
  NAD(+) synthase (glutamine-hydrolysing), rxn33083; EC 6.3.5.1; dG'0 -9.3 +/- 0.8 kcal/mol (eQuilibrator); KEGG R00257; MetaCyc NAD-SYNTH-GLN-RXN; BiGG NADS2, NADS2i; Rhea 24384, 24385, 24386, 24387; also called DPN synthetase; Deamido-NAD+:L-glutamine amido-ligase (AMP-forming); NAD synthase (glutamine-hydrolysing); NAD synthetase (glutamine-hydrolysing); obsolete duplicate of rxn00190
H2O + ATP + L-Glutamine + XMP => PPi + AMP + L-Glutamate + 2 H+ + GMP
  Xanthosine-5'-phosphate:L-glutamine amido-ligase (AMP-forming), rxn00917; EC 6.3.5.2; KEGG R01231; MetaCyc GMP-SYN-GLUT-RXN; BiGG GMPS2, GUA1; Rhea 11680, 11681, 11682, 11683; also called GMP synthase; GMP synthase (glutamine-hydrolysing); GMP synthetase (glutamine-hydrolysing); GMPsynthase
H2O + ATP + L-Glutamine + 6-Thioxanthine 5'-monophosphate => PPi + AMP + L-Glutamate + 2 H+ + 6-Thioguanosine monophosphate
  6-thioxanthine 5'-monophosphate:L-glutamine amido-ligase (AMP-forming), rxn11772; EC 6.3.5.2; KEGG R08244; also called (AMP-forming); 6-thioxanthine 5'-monophosphate:L-glutamine amido-ligase
H2O + ATP + L-Glutamine + XMP => PPi + AMP + L-Glutamate + 2 H+ + GMP
  GMP synthetase (glutamine-hydrolysing), rxn27918; EC 6.3.5.2; KEGG R01231; MetaCyc GMP-SYN-GLUT-RXN; BiGG GMPS2, GUA1; Rhea 11680, 11681, 11682, 11683; also called GMP synthase; GMP synthase (glutamine-hydrolysing); GMPsynthase; Glutamine amidotransferase; obsolete duplicate of rxn00917, rxn38133, rxn38134
PPi + AMP + GMP => H2O + ATP + Glutamine + XMP
  GMP Synthase, rxn34064; EC 6.3.5.2; not balanced as written (MI:C:-5/H:-10/N:-1/O:-4|CI:-1)
H2O + ATP + L-Glutamine + XMP => PPi + AMP + L-Glutamate + 2 H+ + GMP
  GMP-SYN-GLUT-RXN.d, rxn38133; EC 6.3.5.2; KEGG R01231; MetaCyc GMP-SYN-GLUT-RXN; BiGG GMPS2, GUA1; Rhea 11680, 11681, 11682, 11683; also called GMP synthase; GMP synthase (glutamine-hydrolysing); GMP synthetase (glutamine-hydrolysing); GMPsynthase; obsolete duplicate of rxn00917, rxn27918, rxn38134
H2O + ATP + L-Glutamine + XMP => PPi + AMP + L-Glutamate + 2 H+ + GMP
  GMP-SYN-GLUT-RXN.w, rxn38134; EC 6.3.5.2; KEGG R01231; MetaCyc GMP-SYN-GLUT-RXN; BiGG GMPS2, GUA1; Rhea 11680, 11681, 11682, 11683; also called GMP synthase; GMP synthase (glutamine-hydrolysing); GMP synthetase (glutamine-hydrolysing); GMPsynthase; obsolete duplicate of rxn00917, rxn27918, rxn38133
H2O + ATP + L-Glutamine + N-Formyl-GAR => ADP + Phosphate + L-Glutamate + H+ + 5'-Phosphoribosylformylglycinamidine
  5'-Phosphoribosylformylglycinamide:L-glutamine amido-ligase (ADP-forming), rxn03084; EC 6.3.5.3; KEGG R04463; MetaCyc FGAMSYN-RXN; BiGG ADE6, PRFGS; Rhea 17129, 17130, 17131, 17132; also called 2-N-formyl-1-N-(5-phospho-D-ribosyl)glycinamide:L-glutamine amido-ligase (ADP-forming); 5'-Phosphoribosylformylglycinamide:L-glutamine amido-ligase; FGAM synthetase; FGAR amidotransferase
H2O + ATP + L-Glutamine + N-Formyl-GAR => ADP + Phosphate + L-Glutamate + H+ + 5'-Phosphoribosylformylglycinamidine
  FGAMSYN-RXN.d, rxn27855; EC 6.3.5.3; KEGG R04463; MetaCyc FGAMSYN-RXN; BiGG ADE6, PRFGS; Rhea 17129, 17130, 17131, 17132; also called 2-N-formyl-1-N-(5-phospho-D-ribosyl)glycinamide:L-glutamine amido-ligase (ADP-forming); 5'-Phosphoribosylformylglycinamide:L-glutamine amido-ligase; 5'-Phosphoribosylformylglycinamide:L-glutamine amido-ligase (ADP-forming); 5'-phosphoribosylformylglycinamide:L-glutamine amido-ligase (ADP-forming); obsolete duplicate of rxn03084, rxn30667, rxn32174
H2O + ATP + L-Glutamine + N-Formyl-GAR => ADP + Phosphate + L-Glutamate + H+ + 5'-Phosphoribosylformylglycinamidine
  FGAMSYN-RXN, rxn30667; EC 6.3.5.3; KEGG R04463; MetaCyc FGAMSYN-RXN; BiGG ADE6, PRFGS; Rhea 17129, 17130, 17131, 17132; also called 2-N-formyl-1-N-(5-phospho-D-ribosyl)glycinamide:L-glutamine amido-ligase (ADP-forming); 5'-Phosphoribosylformylglycinamide:L-glutamine amido-ligase; 5'-Phosphoribosylformylglycinamide:L-glutamine amido-ligase (ADP-forming); 5'-phosphoribosylformylglycinamide:L-glutamine amido-ligase (ADP-forming); obsolete duplicate of rxn03084, rxn27855, rxn32174
H2O + ATP + L-Glutamine + N-Formyl-GAR => ADP + Phosphate + L-Glutamate + H+ + 5'-Phosphoribosylformylglycinamidine
  Phosphoribosylformylglycinamidine synthase, rxn32174; EC 6.3.5.3; KEGG R04463; MetaCyc FGAMSYN-RXN; BiGG ADE6, PRFGS; Rhea 17129, 17130, 17131, 17132; also called 2-N-formyl-1-N-(5-phospho-D-ribosyl)glycinamide:L-glutamine amido-ligase (ADP-forming); 5'-Phosphoribosylformylglycinamide:L-glutamine amido-ligase; 5'-Phosphoribosylformylglycinamide:L-glutamine amido-ligase (ADP-forming); 5'-phosphoribosylformylglycinamide:L-glutamine amido-ligase (ADP-forming); obsolete duplicate of rxn03084, rxn27855, rxn30667
H2O + ATP + Glutamine + N-Formyl-GAR => ADP + Phosphate + L-Glutamate + H+ + 5'-Phosphoribosylformylglycinamidine
  Phosphoribosylformylglycinamide Synthase, rxn34055; EC 6.3.5.3
H2O + ATP + L-Aspartate + L-Glutamine <=> PPi + AMP + L-Glutamate + H+ + L-Asparagine
  L-aspartate:L-glutamine amido-ligase (AMP-forming), rxn00416; EC 6.3.5.4; KEGG R00578; MetaCyc ASNSYNB-RXN; BiGG ASN1, ASN2, ASNS1; Rhea 12228, 12229, 12230, 12231; also called AS; AS-B; Asparagine synthase (glutamine-hydrolysing); asparagine synthase (glutamine-hydrolysing)
H2O + ATP + L-Aspartate + L-Glutamine <=> PPi + AMP + L-Glutamate + H+ + L-Asparagine
  Asparagine synthase (glutamine-hydrolysing), rxn32227; EC 6.3.5.4; KEGG R00578; MetaCyc ASNSYNB-RXN; BiGG ASN1, ASN2, ASNS1; Rhea 12228, 12229, 12230, 12231; also called AS; AS-B; L-aspartate:L-glutamine amido-ligase (AMP-forming); asparagine synthetase (glutamine-hydrolysing); obsolete duplicate of rxn00416, rxn38046
ATP + Glutamine + Aspartate => PPi + AMP + L-Glutamate + Asparagine
  Asparagine Synthase (Glu Hydrolysing), rxn33951; EC 6.3.5.4; not balanced as written (MI:H:1/O:1|CI:-1)
H2O + ATP + L-Aspartate + L-Glutamine <=> PPi + AMP + L-Glutamate + H+ + L-Asparagine
  ASNSYNB-RXN.w, rxn38046; EC 6.3.5.4; KEGG R00578; MetaCyc ASNSYNB-RXN; BiGG ASN1, ASN2, ASNS1; Rhea 12228, 12229, 12230, 12231; also called AS; AS-B; Asparagine synthase (glutamine-hydrolysing); L-aspartate:L-glutamine amido-ligase (AMP-forming); obsolete duplicate of rxn00416, rxn32227
H2O + 2 ATP + L-Glutamine + H2CO3 <=> 2 ADP + Phosphate + L-Glutamate + 2 H+ + Carbamoylphosphate
  hydrogen-carbonate:L-glutamine amido-ligase (ADP-forming, carbamate-phosphorylating), rxn00414; EC 6.3.5.5; dG'0 -4.0 +/- 2.0 kcal/mol (dGPredictor); KEGG R00575; MetaCyc CARBPSYN-RXN; BiGG CBPS, CBPSn; Rhea 18633, 18634, 18635, 18636; also called CPS; Carbon-dioxide:L-glutamine amido-ligase (ADP-forming,; carbamate-phosphorylating); carbamoyl phosphate synthetase
H2O + 2 ATP + L-Glutamine + H2CO3 <=> 2 ADP + Phosphate + L-Glutamate + 2 H+ + Carbamoylphosphate
  CARBPSYN-RXN.d, rxn27743; EC 6.3.5.5; dG'0 -4.0 +/- 2.0 kcal/mol (dGPredictor); KEGG R00575; MetaCyc CARBPSYN-RXN; BiGG CBPS, CBPSn; Rhea 18633, 18634, 18635, 18636; also called CPS; Carbon-dioxide:L-glutamine amido-ligase (ADP-forming,; carbamate-phosphorylating); carbamoyl phosphate synthetase; obsolete duplicate of rxn00414, rxn30627, rxn31216, rxn38060
H2O + 2 ATP + L-Glutamine + H2CO3 <=> 2 ADP + Phosphate + L-Glutamate + 2 H+ + Carbamoylphosphate
  CARBPSYN-RXN, rxn30627; EC 6.3.5.5; dG'0 -4.0 +/- 2.0 kcal/mol (dGPredictor); KEGG R00575; MetaCyc CARBPSYN-RXN; BiGG CBPS, CBPSn; Rhea 18633, 18634, 18635, 18636; also called CPS; Carbon-dioxide:L-glutamine amido-ligase (ADP-forming,; carbamate-phosphorylating); carbamoyl phosphate synthetase; obsolete duplicate of rxn00414, rxn27743, rxn31216, rxn38060
H2O + 2 ATP + L-Glutamine + H2CO3 <=> 2 ADP + Phosphate + L-Glutamate + 2 H+ + Carbamoylphosphate
  carbamoyl-phosphate synthase family protein, rxn31216; EC 6.3.5.5; dG'0 -4.0 +/- 2.0 kcal/mol (dGPredictor); KEGG R00575; MetaCyc CARBPSYN-RXN; BiGG CBPS, CBPSn; Rhea 18633, 18634, 18635, 18636; also called CPS; Carbon-dioxide:L-glutamine amido-ligase (ADP-forming,; carbamate-phosphorylating); carbamoyl phosphate synthetase; obsolete duplicate of rxn00414, rxn27743, rxn30627, rxn38060
2 ATP + NH3 + H2CO3 => 3 ADP + Phosphate + Carbamoylphosphate
  R07641_c, rxn31726; EC 6.3.5.5; dG'0 -342.1 +/- 2.0 kcal/mol (dGPredictor); not balanced as written (MI:C:10/H:10/N:5/O:10/P:2|CI:-5)
2 H2O + 2 ATP + CO2 + Glutamine <=> 2 ADP + Phosphate + L-Glutamate + 3 H+ + Carbamoylphosphate
  Carbamoyl Phosphate Synthetase, rxn34026; EC 6.3.5.5
H2O + 2 ATP + L-Glutamine + H2CO3 <=> 2 ADP + Phosphate + L-Glutamate + 2 H+ + Carbamoylphosphate
  CARBPSYN-RXN.w, rxn38060; EC 6.3.5.5; dG'0 -4.0 +/- 2.0 kcal/mol (dGPredictor); KEGG R00575; MetaCyc CARBPSYN-RXN; BiGG CBPS, CBPSn; Rhea 18633, 18634, 18635, 18636; also called CPS; Carbon-dioxide:L-glutamine amido-ligase (ADP-forming,; carbamate-phosphorylating); carbamoyl phosphate synthetase; obsolete duplicate of rxn00414, rxn27743, rxn30627, rxn31216
ADP + Phosphate + L-Glutamate + Asn-tRNA(Asn) <=> ATP + L-Glutamine + Asp-tRNA(Asn)
  Asp-tRNA(Asn):L-glutamine amido-ligase (ADP-forming), rxn06619; EC 6.3.5.6; also called asparaginyl-trna synthetase (glutamine-hydrolyzing); not balanced as written (MI:O:-1|CI:2)
ADP + Phosphate + L-Glutamate + 2 H+ + Asn-tRNA(Asn) <=> H2O + ATP + L-Glutamine + Asp-tRNA(Asn)
  Asp-tRNA(Asn):L-glutamine amido-ligase (ADP-forming), rxn11595; EC 6.3.5.6; KEGG R04212; Rhea 14513, 14514, 14515, 14516
ADP + Phosphate + L-Glutamate + Gln-tRNA(Gln) <=> ATP + L-Glutamine + Glu-tRNA(Gln)
  Glu-tRNA(Gln):L-glutamine amido-ligase(ADP-forming), rxn06520; EC 6.3.5.7; not balanced as written (MI:C:8/H:6/N:6/O:7/P:2/R:-1|CI:-1)
H2O + ATP + L-Glutamine + Glu-tRNA(Gln) <=> ADP + Phosphate + L-Glutamate + H+ + Gln-tRNA(Gln)
  Glu-tRNA(Gln):L-glutamine amido-ligase(ADP-forming), rxn10534; EC 6.3.5.7; KEGG R03905; BiGG GLNTRAT; Rhea 17521, 17522, 17523, 17524; also called glutamyl-tRNA(Gln) amidotransferase; not balanced as written (MI:C:-8/H:-7/N:-6/O:-8/P:-2/R:1|CI:2)
H2O + ATP + L-Glutamine + L-glutamyl-tRNAGln <=> ADP + Phosphate + L-Glutamate + H+ + Charged-GLN-tRNAs
  Glu-tRNAGln:L-glutamine amido-ligase (ADP-forming), rxn19014; EC 6.3.5.7; MetaCyc 6.3.5.7-RXN; also called Glu-AdT; Glu-tRNAGln amidotransferase; glutaminyl-tRNA synthase (glutamine-hydrolysing); glutamyl-tRNAGln amidotransferase
H2O + ATP + L-Glutamine + L-glutamyl-tRNAGln <=> ADP + Phosphate + L-Glutamate + H+ + Charged-GLN-tRNAs
  6.3.5.7-RXN.d, rxn38001; EC 6.3.5.7; MetaCyc 6.3.5.7-RXN; also called Glu-AdT; Glu-tRNAGln amidotransferase; Glu-tRNAGln:L-glutamine amido-ligase (ADP-forming); glutaminyl-tRNA synthase (glutamine-hydrolysing); obsolete duplicate of rxn19014
Chorismate + Glutamine <=> L-Glutamate + ADC
  Aminodeoxychorismate Synthase, rxn33973; EC 6.3.5.8
2 Phosphate + Hydrogenobyrinate diamide => 2 H2O + 2 ATP + 2 L-Glutamine + Hydrogenobyrinate
  rxn03539, rxn03539; EC 6.3.5.9; not balanced as written (MI:-:4/C:-30/H:-43/N:-12/O:-28/P:-4|CI:5)
2 H2O + 2 ATP + 2 L-Glutamine + Hydrogenobyrinate <=> 2 ADP + 2 Phosphate + 2 L-Glutamate + 2 H+ + Hydrogenobyrinate diamide
  R05224, rxn06887; EC 6.3.5.9; KEGG R05224; MetaCyc R341-RXN; BiGG COBB; also called CobB; cobyrinicacid a,c-diamide synthase; hydrogenobyrinic acid a,c-diamide synthase (glutamine-hydrolysing); hydrogenobyrinic-acid:L-glutamine amido-ligase (AMP-forming); not balanced as written (MI:-:4/H:-1|CI:-1)
4 H2O + 4 ATP + 4 L-Glutamine + Adenosyl cobyrinate diamide => 4 ADP + 4 Phosphate + 4 L-Glutamate + 6 H+ + Adenosylcobyric acid
  R05225, rxn03540; EC 6.3.5.10; KEGG R05225; MetaCyc R345-RXN; BiGG ADCOBHEXS, ADCYRS; Rhea 23256, 23257, 23258, 23259; also called 5'-deoxy-5'-adenosylcobyrinic-acid-a,c-diamide:L-glutamine amido-ligase; Ado-cobyric acid synthase [glutamine hydrolyzing]; CobQ; adenosylcobyric acid synthase (glutamine-hydrolysing)
2 H2O + 2 ATP + 2 L-Glutamine + Cobyrinate <=> 2 ADP + 2 Phosphate + 2 L-Glutamate + 2 H+ + Cob(II)yrinate diamide
  cobyrinate:L-glutamine amido-ligase (ADP-forming), rxn06979; EC 6.3.5.11; KEGG R05815; MetaCyc RXN-8769; BiGG CBIA; Rhea 26289, 26290, 26291, 26292; also called CbiA (gene name); Cobyrinic acid A,C-diamide synthase; cobyrinate a,c-diamide synthase; cobyrinic acid a,c-diamide synthetase; not balanced as written (MI:-:5/H:-2|CI:-3)
H2O + ATP + L-Glutamine + Cobyrinate <=> ADP + Phosphate + L-Glutamate + H+ + Cobyrinate c-monamide
  R09598, rxn16440; EC 6.3.5.11; KEGG R09598
H2O + ATP + L-Glutamine + Cobyrinate c-monamide <=> ADP + Phosphate + L-Glutamate + 2 H+ + Cob(II)yrinate diamide
  R09599, rxn16441; EC 6.3.5.11; KEGG R09599; not balanced as written (MI:-:5/H:-1|CI:-2)
2 H2O + 2 ATP + 2 L-Glutamine + pyrrocorphinate <=> 2 ADP + 2 Phosphate + 2 L-Glutamate + 2 H+ + dihydrocorphinate
  unnamed reaction, rxn48136; EC 6.3.5.12; MetaCyc RXN-8060; Rhea 52896, 52897, 52898, 52899